Reaction: Oxidized glutathione + [Xanthine dehydrogenase] <-> Reduced glutathione + [Xanthine oxidase] (SABIO-RK)